Enzyme: acylphosphatase
EC 3.6.1.7
Class: Hydrolases > Acting on acid anhydrides > In phosphorus-containing anhydrides
Systematic name: acylphosphate phosphohydrolase
Also called: acetylphosphatase; 1,3-diphosphoglycerate phosphatase; acetic phosphatase; Ho 1-3; GP 1-3

Reaction:
* an acylphosphate + H2O = a carboxylate + phosphate

Reactions in KEGG:
* Acetyl phosphate + H2O <=> Acetate + Orthophosphate (R00317)
* Acyl phosphate + H2O <=> Carboxylate + Orthophosphate (R00539)
* Benzoyl phosphate + H2O <=> Benzoate + Orthophosphate (R01421)
* 3-Phospho-D-glyceroyl phosphate + H2O <=> 3-Phospho-D-glycerate + Orthophosphate (R01515)

Substrates:
* acylphosphate; H2O

Products:
* carboxylate; phosphate

Pathways:
* Pyruvate metabolism (map00620)
* Aminobenzoate degradation (map00627)
* Metabolic pathways (map01100)
* Microbial metabolism in diverse environments (map01120)

Orthologs:
* acylphosphatase (acyP, K01512): human ACYP1, ACYP2; Arabidopsis AT5G03370; E. coli yccX

History:
* EC 3.6.1.7 created 1961

References:
* RAIJMAN L et al. Further purification and properties of brain acyl phosphatase. J Biol Chem 235:2340-2 (1960) PMID:14435883
* Ramponi G et al. Horse muscle acyl phosphatase: purification and some properties. Arch Biochem Biophys 130:362-9 (1969) PMID:4305161
* Ramponi G et al. Purification and some molecular properties of horse liver acyl phosphatase. Biochim Biophys Acta 284:485-96 (1972) PMID:4344156
* Shiokawa H and Noda L. Isolation and crystallization of acyl phosphatase from rabbit muscle. J Biol Chem 245:669-73 (1970) PMID:4313603
